# Malvidin
KEGG compound C08716

## Properties
  Formula: C17H15O7
  Exact mass: 331.0818
  Mol weight: 331.30

## Classification
  Lipids > PK  Polyketides > PK12 Flavonoids > PK1201 Anthocyanidins
  Phytochemical compounds > Flavonoids > Flavonoids > Anthocyanidins and anthocyanins
  Dietary phytochemicals [br08012.html] > Flavonoids

## Cross-references
  CAS: 10463-84-0
  PubChem: 10909
  LIPIDMAPS: LMPK12010004
  KNApSAcK: C00020647
  NIKKAJI: J244.836J
